Candidate Homo sapiens genes, from OCR of the figure and alias matching: LIF, FGF2, FGF4, MIR145, TBX3, DVL1, NANOG, DPPA4, MYC, TERT, NODAL, ESRRB, REST

Caption: Human Embryonic Stem Cell Pluripotency Signaling. STAT3 plays a critical role in regulating the self-renewal and proliferation of embryonic stem cells (ESCs). The figure illustrates the involvement of STAT3 in maintaining the pluripotent state of ESCs and promoting their proliferation, highlighting key downstream effectors and signaling pathways
Paper: Effects of S-Adenosylhomocysteine Hydrolase Downregulation on Wnt Signaling Pathway in SW480 Cells. Ivana Pavičić, et al. Int J Mol Sci. 2023 Nov;24(22). PMC10671441, F9
Pathway figure: Human Embryonic Stem Cell Pluripotency Signaling
